A drug

## Efficacy
  Replenisher (gamma-globulin)

This drug is Freeze-dried sulfonated human normal immunoglobulin.
KEGG drug D08786
Also called: Venilon-I (TN)

## Classification
  Anatomical Therapeutic Chemical (ATC) classification > J ANTIINFECTIVES FOR SYSTEMIC USE > J06 IMMUNE SERA AND IMMUNOGLOBULINS > J06B IMMUNOGLOBULINS > J06BA Immunoglobulins, normal human > J06BA02 Immunoglobulins, normal human, for intravascular adm.
  Therapeutic category of drugs in Japan > 6  Agents against pathologic organisms and parasites > 63  Biological preparations > 634  Human blood preparations > 6343  Plasma preparations

## Comment
  Therapeutic category: 6343
  ATC code: J06BA02
  Product: D08786<JP>

## Cross-references
  PubChem: 96025469
